8-cyclopentyl-1,3-dimethylxanthine
Rattus norvegicus, Comparative Toxicogenomics Database, MeSH C053907

Interactions in context:
- [8-cyclopentyl-1,3-dimethylxanthine results in decreased activity of ADORA1 protein] inhibits the reaction [Resveratrol results in increased phosphorylation of BAD protein] (PMID 15345477)
- [8-cyclopentyl-1,3-dimethylxanthine results in decreased activity of ADORA1 protein] which results in decreased susceptibility to Resveratrol (PMID 15345477)
